Organism: Mus musculus

Receptors in cell-cell communication lists:
- NONE: listed by Yuzwa 2016

Ligand: Smoc1
Protein name: SPARC-related modular calcium-binding protein 1